Pathway figure: Hsa-miR-3178/RhoB/PI3K/Akt, a novel signaling pathway regulates ABC transporters to reverse gemcitabine resistance in pancreatic cancer
Paper: Hsa-miR-3178/RhoB/PI3K/Akt, a novel signaling pathway regulates ABC transporters to reverse gemcitabine resistance in pancreatic cancer. Jianyou Gu, et al. Mol Cancer. 2022;21:112. PMC9088115, F8

Caption: Schematic illustration of potential mechanisms of hsa-miR-3178/RhoB axis mediates tumor growth and gemcitabine resistance via PI3K/Akt pathway-mediated overexpression of ABC transporters in PC cells
